EC 1.14.14.108: 2,5-diketocamphane 1,2-monooxygenase (BRENDA)
Reaction: (+)-bornane-2,5-dione + FMNH2 + O2 = (+)-5-oxo-1,2-campholide + FMN + H2O
Class: Oxidoreductases > Acting on paired donors, with incorporation or reduction of molecular oxygen > With reduced flavin or flavoprotein as one donor, and incorporation of one atom of oxygen into the other donor
Synonyms: 2,5-diketocamphane 1,2-monooxygenase, 2,5-diketocamphane lactonizing enzyme, 2,5-diketocamphane monooxygenase, 2,5-DKCMO, 2,5-DKCMO-1, 2,5-DKCMO-2, 3,6-diketocamphane 1,6-monooxygenase, camE25-1, camE25-2, camphor ketolactonase I, EC 1.14.13.162, EC 1.14.15.2, ketolactonase I, More, oxygenase, camphor 1,2-mono
BRENDA pathways: camphor degradation
MetaCyc pathways: (R)-camphor degradation; (S)-camphor degradation; adamantanone degradation

Protein in Pseudomonas putida: studied in [Williams 1989, Taylor 1986, McGhie 1996a, Pasta 1996, McGhie 1996b, Beecher 1996b, Beecher 1998b]; wild type strain C1B (PpG1) [Conrad 1961, Trudgill 1966a, Trudgill 1966b]; strain PpG786, mutant derived from strain PpG1 [Yu 1969]; 2 isozymes termed 2,5-diketocamphane-1,2-monooxygenase and 3,6-diketocamphane-1,6-monooxygenase [Beecher 1998a, Beecher 1996a]; inducible by (+)-camphor [Jones 1993]; camE25-2 (M5AWY0), camP (Q6STM1) [Iwaki 2013]
Reaction and mechanism in Pseudomonas putida: (+)-bornane-2,5-dione + FMNH2 + O2 = (+)-5-oxo-1,2-campholide + FMN + H2O (mechanism) [Williams 1989, Conrad 1961, Trudgill 1966b, Beecher 1998a, McGhie 1996a]; (+)-bornane-2,5-dione + FMNH2 + O2 = (+)-5-oxo-1,2-campholide + FMN + H2O (catalysis of 2 mechanistically different types of biochemical reactions within the confines of the same active site) [Beecher 1998a]; (+)-bornane-2,5-dione + FMNH2 + O2 = (+)-5-oxo-1,2-campholide + FMN + H2O (higher activity in lactonization of ketones than in oxidation of sulfides to the corresponding sulfoxides) [Beecher 1998a]; (+)-bornane-2,5-dione + FMNH2 + O2 = (+)-5-oxo-1,2-campholide + FMN + H2O (belongs to group of Bayer-Villiger monooxygenases of the NADH plus FMN-dependent type 2 enzymes) [Beecher 1998a, McGhie 1996a]; (+)-bornane-2,5-dione + FMNH2 + O2 = (+)-5-oxo-1,2-campholide + FMN + H2O (cubic space active site model, topography) [Beecher 1998a]
Natural substrates and products in Pseudomonas putida: (+)-bornane-2,5-dione + FMNH2 + O2 -> ? (i.e. 2,5-diketocamphane, reaction in camphor catabolism of Pseudomonas putida) [Yu 1969]; (+)-bornane-2,5-dione + FMNH2 + O2 -> ? (inducible by growth on racemic camphor) [Beecher 1998a, McGhie 1996a]; catalyzes stereoselective electrophilic biooxidation of a wide range of prochiral organic sulfoxides to the corresponding chiral sulfoxides as well as the nucleophilic biooxidation of ketones to lactones with different enantio- and stereoselectivity, overview [Beecher 1998a]; (+)-bornane-2,5-dione + FMNH2 + O2 -> ? (inducible by growth on (+)-camphor) [Beecher 1996a]; (+)-bornane-2,5-dione + FMNH2 + O2 -> (+)-5-oxo-1,2-campholide + FMN + H2O (the enzyme is involved in the degradation of (-)-camphor) [Iwaki 2013]
Substrates and products in Pseudomonas putida: (+)-bornane-2,5-dione + FMNH2 + O2 -> 3,4,4-trimethyl-5-carboxy-methyl-DELTA2-cyclopentenone + FMN + H2O (i.e. 2,5-diketocamphane; product: i.e. cyclopentenoic acid) [Williams 1989, Conrad 1961, Yu 1969, Taylor 1986, Trudgill 1966a, Trudgill 1966b]; (+)-bornanone + FMNH2 + O2 -> 1,2-campholide + FMN + H2O ((+)-camphor) [Williams 1989, Taylor 1986, Trudgill 1966b, Beecher 1998a, Jones 1993]; 1,3,3-trimethyl-2-oxabicyclo-(2,2,2)octane + NADH + O2 -> 1,6,6-trimethyl-2,7-dioxa(3,2,2)bicyclononan-3-one + NAD+ + H2O (6-oxocineole) [Williams 1989]; 6-oxocineole + FMNH2 + O2 -> 3-(1-hydroxy-1-methylethyl)-6-oxoheptanoic acid + FMN + H2O [Williams 1989]; rubredoxin not mentioned [Williams 1989, Conrad 1961, Yu 1969, Taylor 1986, Trudgill 1966a, Trudgill 1966b, Beecher 1998a, Jones 1993, McGhie 1996a]; (+)-5-oxo-1,2-campholide + FAD + H2O <=> (+)-bornane-2,5-dione + FADH2 + O2 [Yu 1969, Trudgill 1966a]; (+)-bornane-2,5-dione + FMNH2 + O2 -> 3,4,4-trimethyl-5-carboxy-methyl-DELTA2-cyclopentenone + FMN + H2O (flavin reduction during reaction is reversible; product: i.e. cyclopentenoic acid) [Trudgill 1966b]; (+)-bornane-2,5-dione + FMNH2 + O2 -> 3,4,4-trimethyl-5-carboxy-methyl-DELTA2-cyclopentenone + FMN + H2O (i.e. 2,5-diketocamphane) [Beecher 1998a, Jones 1993, Beecher 1996a]; enzyme is associated with a NADH oxidase [Beecher 1998a, Jones 1993]; no activity with (-)-camphor and other ketocamphanes that do not possess a keto group at position 2 [Jones 1993]; (+)-bornane-2,5-dione + FMNH2 + O2 -> 3,4,4-trimethyl-5-carboxy-methyl-DELTA2-cyclopentenone + FMN + H2O (i.e. 2,5-diketocamphane; product: product is an unstable lactone-intermediate and forms spontaneously 2-oxo-DELTA3-4,5,5-trimethylcyclopentenyl acetic acid) [McGhie 1996a]; (+)-bornanone + FMNH2 + O2 -> 1,2-campholide + FMN + H2O [McGhie 1996a]; several sulfides and bicyclo[3,2,0]hept-2-en-6-one are enantioselectively oxidized to the corresponding sulfoxides and oxa lactones, respectively [Pasta 1996, Beecher 1996a]; (+)-bornane-2,5-dione + FMNH2 + O2 -> (+)-5-oxo-1,2-campholide + FMN + H2O (the enzyme requires a dedicated NADH-FMN reductase (FMN reductase (NADH)), FMN-dependent two-component monooxygenase system) [Iwaki 2013]; (+)-camphor + FMNH2 + O2 -> ? (conversion to lactone, no concersion of (-)-camphor) [Iwaki 2013]; 7,7-dimethylbicyclo[3.2.0] hept-2-en-6-one + FMNH2 + O2 -> ? (products: (1S,5R)-3-oxa-lactone (more than 95% enantiomeric excess) and (1R,5S)-2-oxa (more than 80% enantiomeric excess)) [Beecher 1996b]
Substrates and products in Pseudomonas putida: 7endo-methylbicyclo[3.2.0]hept-2-en-6-one + FMNH2 + O2 -> ? (products: (1S,5R)-3-oxalactone (more than 95% enantiomeric excess) and (1R,5S)-2-oxa (80% enantiomeric excess)) [Beecher 1996b]; bicyclo[3.2.0]hept-2-en-6-one + FMNH2 + O2 -> ? (products: (1S,5R)-3-oxa-lactone (more than 95% enantiomeric excess) and (1R,5S)-2-oxa-lactone (89% enantiomeric excess)) [Beecher 1996b]
Cofactors in Pseudomonas putida: FMN [Williams 1989, Trudgill 1966a, Trudgill 1966b, Beecher 1998a]; FAD (activation, 30% activity of FMN) [Conrad 1961]; FMN (both enzymatic steps require FMN, not replaceable by GSH, Cys, sodium borohydride or ascorbate) [Conrad 1961]; FAD (2 mol per mol of component E3) [Yu 1969]; FMN (0.4 mol per mol of component E1, 0.7 mol per mol of component E2) [Yu 1969]; FMN (components E1 and E2 bind FMN reversibly) [Yu 1969]; FMN (dialyzable, not covalently bound) [Taylor 1986]; FAD (2 mol will bind reversibly at the binding site of the apoprotein of the dehydrogenase, in the presence of FMN only 1 mol) [Trudgill 1966a]; FAD [Trudgill 1966b]; FMN (binds reversibly) [Jones 1993]
Metals and ions in Pseudomonas putida: Fe2+ (requirement) [Conrad 1961]; Fe2+ (no Fe2+ in dehydrogenase) [Conrad 1961, Taylor 1986, Trudgill 1966b]
Activators (+) in Pseudomonas putida: boiled cell-free extract, activation, replaces FMN in the assay [Conrad 1961]; dichlorophenolindophenol (activation, enhances NADH-oxidation) [Trudgill 1966a]
Inhibitors (-) in Pseudomonas putida: 2,2'-bipyridine (inhibition of the whole enzyme complex, but not of the components alone; reactivation by Fe2+, not by Co2+, Cu2+, Mn2+, Mg2+, Zn2+, Fe3+) [Conrad 1961]; 2,2'-bipyridine (dissociates FMN from oxygenating enzyme component) [Taylor 1986]; p-hydroxymercuribenzoate (oxygenase coupled to NADH oxidase) [Taylor 1986]; 2,2'-bipyridine (inhibition of the whole enzyme complex, but not of the components alone) [Trudgill 1966a]; DTNB (mild inhibition, dehydrogenase) [Trudgill 1966a]; H2O2 (mild inhibition, dehydrogenase) [Trudgill 1966a]; KI (dehydrogenase) [Trudgill 1966a]; methylene blue (dehydrogenase) [Trudgill 1966a]; NEM (partial inhibition, dehydrogenase) [Trudgill 1966a]; p-hydroxymercuribenzoate (incomplete inhibition, dehydrogenase, reversible by GSH or DTT) [Trudgill 1966a]; sodium arsenite (mild inhibition, dehydrogenase) [Trudgill 1966a]
KM in Pseudomonas putida: 0.0004 mM for FMN (component E1) [Yu 1969]; 0.001 mM for FAD (component E1) [Yu 1969]; 0.003 mM for FMN [Trudgill 1966a]; 0.019 mM for FAD [Trudgill 1966a]; 0.1 mM for NADH (interaction with apoenzyme/FMN-complex) [Trudgill 1966a]; 0.21 mM for NADH (interation with apoenzyme/2FAD-complex) [Trudgill 1966a]
kcat in Pseudomonas putida: 20 s-1 for NADH (component E3) [Yu 1969]; 31.7 s-1 for NADH (component E2) [Yu 1969]; 53.3 s-1 for NADH (component E1) [Yu 1969]; 317 s-1 for NADH [Trudgill 1966a]; 650 s-1 for FAD (component E2) [Trudgill 1966a]
Specific activity in Pseudomonas putida: 1.67 µmol/min/mg (component E2, lactonizing) [Conrad 1961]; 38.3 µmol/min/mg (component E1, FMN-reductase) [Conrad 1961]; 10-20 µmol/min/mg (component E3, ketolactonizing) [Yu 1969]; 24 µmol/min/mg (component E2) [Yu 1969]; 420 µmol/min/mg (purified component E1, FMN-coupled NADH-dehydrogenase) [Yu 1969]; 3.56 µmol/min/mg (oxygenating component) [Taylor 1986]; 417 µmol/min/mg (purified component E1 NADH-dehydrogenase) [Trudgill 1966a]; 0.43 µmol/min/mg (substrate (+)-camphor, purified, reconstituted multimeric enzyme complex) [Trudgill 1966b]; 0.81 µmol/min/mg (substrate diketocamphane, purified enzyme) [Trudgill 1966b]; no enzyme assay possible in crude extract due to competition with other enzymes for NADH [Jones 1993]; 0.335 µmol/min/mg (substrate (+)-camphor) [Jones 1993]
Function in Pseudomonas putida: metabolism (the enzyme is involved in the degradation of (-)-camphor) [Iwaki 2013]
Localisation in Pseudomonas putida: cytoplasm [Conrad 1961, Yu 1969, Taylor 1986, Trudgill 1966a, Trudgill 1966b]; cytoplasm (NADH dehydrogenase component forming a loose complex with the oxygenating component) [Jones 1993]
Subunits in Pseudomonas putida: dimer (2 * 37000, oxygenating component E1, SDS-PAGE) [Taylor 1986]; 2 electrophoretic components, PAGE at pH 8.9 and higher [Taylor 1986]; multi-component enzyme, consisting of at least two components: a reductase E2 and an oxygenating component E1 [Trudgill 1966a]; enzyme components form a very loose complex [Jones 1993]; enzyme consists of 2 components: 1 oxygenating and 1 NADH dehydrogenase [Jones 1993, McGhie 1996a]; dimer (2 * 41000, SDS-PAGE) [Iwaki 2013]
Molecular weight in Pseudomonas putida: 40000 Da (component E1, analytical centrifugation) [Yu 1969]; 80000 Da (component E2, analytical centrifugation) [Yu 1969]; 120000 Da (component E3, analytical centrifugation) [Yu 1969]; 2 electrophoretic components, PAGE at pH 8.9 and higher [Taylor 1986]; 37000 Da (2 * 37000, oxygenating component E1, SDS-PAGE) [Taylor 1986]; 76000 Da (oxygenating component E1, equilibrium ultracentrifugation) [Taylor 1986]; 120000 Da [Taylor 1986, Trudgill 1966a]; multi-component enzyme, consisting of at least two components: a reductase E2 and an oxygenating component E1 [Trudgill 1966a]; 36000 Da (reductase component E2, low speed sedimentation without reaching equilibrium) [Trudgill 1966a]; multi-component enzyme, consists of FMN-reductase and oxygenase compound [Trudgill 1966b]; enzyme consists of 2 components: 1 oxygenating and 1 NADH dehydrogenase [Jones 1993, McGhie 1996a]; enzyme components form a very loose complex [Jones 1993]; 44000 Da (about, oxygenating component, native PAGE) [Jones 1993]; 36000 Da (NADH dehydrogenase component, SDS-PAGE) [McGhie 1996a]; 39000-40000 Da (oxygenating component, gel filtration) [McGhie 1996a]; 40574 Da (calculated from sequence) [Iwaki 2013]; 40702 Da (calculated from sequence) [Iwaki 2013]; 41000 Da (SDS-PAGE) [Iwaki 2013]; 60000 Da (gel filtration) [Iwaki 2013]; 64000 Da (gel filtration) [Iwaki 2013]
pH optimum in Pseudomonas putida: 7.2 [Conrad 1961, Yu 1969, Taylor 1986, Trudgill 1966b]; 5 (NADH-dehydrogenase) [Trudgill 1966a]; 7.5 [Iwaki 2013]; 8 [Iwaki 2013]
pH range in Pseudomonas putida: 6.5-8.5 (80% of activity maximum at pH 6.5 and pH 8.5) [Yu 1969]; 7-8 (70% of activity maximum at pH 7 and pH 8, NADH-dehydrogenase) [Trudgill 1966a]
Temperature optimum in Pseudomonas putida: 30 °C (assay at) [Conrad 1961, Yu 1969, Taylor 1986]; 25 °C (assay at) [Trudgill 1966a, Trudgill 1966b]
Thermal stability in Pseudomonas putida: 50 °C (10 min, component E2 retains full activity, component E3 loses 50%, component E3 loses 90% in the presence of substrate or component E1) [Yu 1969]; 56 °C (Tm-value) [Iwaki 2013]; 63 °C (Tm-value) [Iwaki 2013]
Storage in Pseudomonas putida: -20°C, ammonium sulfate precipitates as frozen pastes stable over a long period of time [Yu 1969]; -15°C, in 0.05 M Tris/HCl or potassium phosphate buffer, pH 7.2, the dehydrogenase is stable for months [Trudgill 1966a]; 0°C, in buffer, the dehydrogenase is stable for a week, in very dilute solutions, the dehydrogenase is stable without protective agents [Trudgill 1966a]
Crystal structure in Pseudomonas putida: crystal clusters, grown in 0.2 M CaCl2, 0.1 M HEPES and 30% PEG 400, X-ray analysis [McGhie 1996a]
Cloning in Pseudomonas putida: to enable functional assessment of the two-component monooxygenase system in Baeyer-Villiger oxidations, a recombinant plasmid expressing Fred (FMN reductase (NADH)) in tandem with 2,5-DKCMO-encoding gene in Escherichia coli is constructed [Iwaki 2013]; to enable functional assessment of the two-component monooxygenase system in Baeyer-Villiger oxidations, recombinant plasmids expressing Fred (FMN reductase (NADH)) in tandem with the respective 2,5-DKCMO- and 3,6-DKCMO-encoding genes in Escherichia coli are constructed [Iwaki 2013]
Purification in Pseudomonas putida: component E1, FMN-reductase [Conrad 1961, Trudgill 1966a]; component E2, lactonizing enzyme [Conrad 1961]; separation of components E1, E2, E3 [Yu 1969]; both components [Jones 1993, McGhie 1996a]
Renaturation in Pseudomonas putida: inactive enzyme after dialysis can be reactivated by Fe2+ at 0.1 mM, Fe3+, Co2+, Zn2+, Mn2+, Mg2+, and Cu2+ are not usefull for reactivation [Conrad 1961]
Application in Pseudomonas putida: synthesis (production of useful chiral synthons for chemoenzymatic synthesis) [Beecher 1998a]
Names used in Pseudomonas putida: 2,5-diketocamphane 1,2-monooxygenase [Beecher 1998a, Jones 1993, Beecher 1996b]; 2,5-DKCMO [Beecher 1998a]; 3,6-diketocamphane 1,6-monooxygenase (isoform, which is probably a different enzyme, i.e. 3,6-DKCMO) [Beecher 1998a]; 3,6-diketocamphane 1,6-monooxygenase (isoenzyme, enantiocomplementary and isofunctional isozymes 2,5-DKCMO EC 1.14.15.2 and 3,6-DKCMO EC 1.14.15.x) [Beecher 1998a]; 3,6-diketocamphane 1,6-monooxygenase (different enzyme with similar biochemical properties, immunological cross-reactivity) [Jones 1993]; 2 diketocamphane monooxygenases in Pseudomonas putida [Pasta 1996]; 2,5-diketocamphane 1,2-monooxygenase (higher regio- and enatioselectivity than isoform 3,6-diketocamphane-1,6-monooxygenase) [Beecher 1996a]; 3,6-diketocamphane 1,6-monooxygenase [Beecher 1996a]; 2,5-diketocamphane monooxygenase [Iwaki 2013]; 2,5-DKCMO-1 [Iwaki 2013]; 2,5-DKCMO-2 [Iwaki 2013]; camE25-1 (gene name, two isofunctional 2,5-DKCMO genes (camE25-1 for 2,5-DKCMO-1 and camE25-2 for 2,5-DKCMO-2)) [Iwaki 2013]; camE25-2 (gene name, two isofunctional 2,5-DKCMO genes (camE25-1 for 2,5-DKCMO-1 and camE25-2 for 2,5-DKCMO-2)) [Iwaki 2013]

Protein in Pseudomonas putida NCIMB 10007: studied in [Beecher 1998a, McGhie 1996a, Beecher 1996a]
Natural substrates and products in Pseudomonas putida NCIMB 10007: catalyzes stereoselective electrophilic biooxidation of a wide range of prochiral organic sulfoxides to the corresponding chiral sulfoxides as well as the nucleophilic biooxidation of ketones to lactones with different enantio- and stereoselectivity, overview [Beecher 1998a]; (+)-bornane-2,5-dione + FMNH2 + O2 -> ? (inducible by growth on racemic camphor) [McGhie 1996a]; (+)-bornane-2,5-dione + FMNH2 + O2 -> ? (inducible by growth on (+)-camphor) [Beecher 1996a]
Substrates and products in Pseudomonas putida NCIMB 10007: (+)-bornane-2,5-dione + FMNH2 + O2 -> 3,4,4-trimethyl-5-carboxy-methyl-DELTA2-cyclopentenone + FMN + H2O (i.e. 2,5-diketocamphane) [Beecher 1998a, Beecher 1996a]; (+)-bornanone + FMNH2 + O2 -> 1,2-campholide + FMN + H2O ((+)-camphor) [Beecher 1998a]; enzyme is associated with a NADH oxidase [Beecher 1998a]; rubredoxin not mentioned [Beecher 1998a, McGhie 1996a]; (+)-bornane-2,5-dione + FMNH2 + O2 -> 3,4,4-trimethyl-5-carboxy-methyl-DELTA2-cyclopentenone + FMN + H2O (i.e. 2,5-diketocamphane; product: product is an unstable lactone-intermediate and forms spontaneously 2-oxo-DELTA3-4,5,5-trimethylcyclopentenyl acetic acid) [McGhie 1996a]; (+)-bornanone + FMNH2 + O2 -> 1,2-campholide + FMN + H2O [McGhie 1996a]; several sulfides and bicyclo[3,2,0]hept-2-en-6-one are enantioselectively oxidized to the corresponding sulfoxides and oxa lactones, respectively [Beecher 1996a]

Protein in Pseudomonas putida C1 / ATCC 17453: studied in [Williams 1989, Taylor 1986, Jones 1993]
Substrates and products in Pseudomonas putida C1 / ATCC 17453: (+)-bornane-2,5-dione + FMNH2 + O2 -> 3,4,4-trimethyl-5-carboxy-methyl-DELTA2-cyclopentenone + FMN + H2O (i.e. 2,5-diketocamphane; product: i.e. cyclopentenoic acid) [Williams 1989, Taylor 1986]; (+)-bornanone + FMNH2 + O2 -> 1,2-campholide + FMN + H2O ((+)-camphor) [Williams 1989, Taylor 1986, Jones 1993]; 1,3,3-trimethyl-2-oxabicyclo-(2,2,2)octane + NADH + O2 -> 1,6,6-trimethyl-2,7-dioxa(3,2,2)bicyclononan-3-one + NAD+ + H2O (6-oxocineole) [Williams 1989]; 6-oxocineole + FMNH2 + O2 -> 3-(1-hydroxy-1-methylethyl)-6-oxoheptanoic acid + FMN + H2O [Williams 1989]; rubredoxin not mentioned [Williams 1989, Taylor 1986, Jones 1993]; (+)-bornane-2,5-dione + FMNH2 + O2 -> 3,4,4-trimethyl-5-carboxy-methyl-DELTA2-cyclopentenone + FMN + H2O (i.e. 2,5-diketocamphane) [Jones 1993]; enzyme is associated with a NADH oxidase [Jones 1993]; no activity with (-)-camphor and other ketocamphanes that do not possess a keto group at position 2 [Jones 1993]

Protein in Pseudomonas putida ATCC 17453: camE25-2 (M5AWY0), camP (Q6STM1) [Iwaki 2013]; studied in [McGhie 1996b, Beecher 1996b, Beecher 1998b]
Natural substrates and products in Pseudomonas putida ATCC 17453: (+)-bornane-2,5-dione + FMNH2 + O2 -> (+)-5-oxo-1,2-campholide + FMN + H2O (the enzyme is involved in the degradation of (-)-camphor) [Iwaki 2013]
Substrates and products in Pseudomonas putida ATCC 17453: (+)-bornane-2,5-dione + FMNH2 + O2 -> (+)-5-oxo-1,2-campholide + FMN + H2O (the enzyme requires a dedicated NADH-FMN reductase (FMN reductase (NADH)), FMN-dependent two-component monooxygenase system) [Iwaki 2013]; (+)-camphor + FMNH2 + O2 -> ? (conversion to lactone, no concersion of (-)-camphor) [Iwaki 2013]; 7,7-dimethylbicyclo[3.2.0] hept-2-en-6-one + FMNH2 + O2 -> ? (products: (1S,5R)-3-oxa-lactone (more than 95% enantiomeric excess) and (1R,5S)-2-oxa (more than 80% enantiomeric excess)) [Beecher 1996b]; 7endo-methylbicyclo[3.2.0]hept-2-en-6-one + FMNH2 + O2 -> ? (products: (1S,5R)-3-oxalactone (more than 95% enantiomeric excess) and (1R,5S)-2-oxa (80% enantiomeric excess)) [Beecher 1996b]; bicyclo[3.2.0]hept-2-en-6-one + FMNH2 + O2 -> ? (products: (1S,5R)-3-oxa-lactone (more than 95% enantiomeric excess) and (1R,5S)-2-oxa-lactone (89% enantiomeric excess)) [Beecher 1996b]

References:
[Williams 1989] Williams, D.R.; Trudgill, P.W.; Taylor, D.G. Metabolism of 1,8-cineole by a Rhodococcus species: Ring cleavage reactions (1989), J. Gen. Microbiol., 135, 1957-1967.
[Conrad 1961] Conrad, H.E.; DuBus, R.; Gunsalus, I.C. An enzyme system for cyclic ketone lactonization (1961), Biochem. Biophys. Res. Commun., 6, 293-297.
[Yu 1969] Yu, C.A.; Gunsalus, I.C. Monoxygenases. VII. Camphor ketolactonase I and the role of three protein components (1969), J. Biol. Chem., 244, 6149-6152.
[Taylor 1986] Taylor, D.G.; Trudgill, P.W. Camphor revisited: studies of 2,5-diketocamphane 1,2-monooxygenase from Pseudomonas putida ATCC 17453 (1986), J. Bacteriol., 165, 489-497.
[Trudgill 1966a] Trudgill, P.W.; DuBus, R.; Gunsalus, I.C. Mixed function oxidation. V. Flavin interaction with a reduced diphosphopyridine nucleotide dehydrogenase, one of the enzymes participating in camphor lactonization (1966), J. Biol. Chem., 241, 1194-1205.
[Trudgill 1966b] Trudgill, P.W.; DuBus, R.; Gunsalus, I.C. Mixed function oxidation. VI. Purification of a tightly coupled electron transport complex in camphor lactonization (1966), J. Biol. Chem., 241, 4288-4290.
[Beecher 1998a] Beecher, J.; Willetts, A. Biotransformation of organic sulfides. Predictive active site models for sulfoxidation catalyzed by 2,5-diketocamphane 1,2-monooxygenase and 3,6-diketocamphane 1,6-monooxygenase, enantiocomplementary enzymes from Pseudomonas putida NCIMB 10007 (1998), Tetrahedron, 9, 1899-1916.
[Jones 1993] Jones, K.H.; Smith, R.T.; Trudgill, P.W. Diketocamphane enantiomer-specific 'Baeyer-Villiger' monooxygenases from camphor-grown Pseudomonas putida ATCC 17453 (1993), J. Gen. Microbiol., 139, 797-805.
[McGhie 1996a] McGhie, E.J.; Littlechild, J.A. The purification and crystallization of 2,5-diketocamphane 1,2-monooxygenase and 3,6-diketocamphane 1,6-monooxygenase from Pseudomonas putida NCIMB 10007 (1996), Biochem. Soc. Trans., 24, 29S.
[Pasta 1996] Pasta, P.; Carrea, G.; Gaggero, N.; Grogan, G.; Willetts, A. Enantioselective oxidations catalyzed by diketocamphane monooxygenase from Pseudomonas putida with macromolecular NAD in a membrane reactor (1996), Biotechnol. Lett., 18, 1123-1128.
[Beecher 1996a] Beecher, J.; Grogan, G.; Roberts, S.; Willetts, A. Enantioselective oxidations by the diketocamphane monooxygenase isoenzymes from Pseudomonas putida (1996), Biotechnol. Lett., 18, 571-576.
[Iwaki 2013] Iwaki, H.; Grosse, S.; Bergeron, H.; Leisch, H.; Morley, K.; Hasegawa, Y.; Lau, P.C. Camphor pathway redux functional recombinant expression of 2,5- and 3,6-diketocamphane monooxygenases of Pseudomonas putida ATCC 17453 with their cognate flavin reductase catalyzing Baeyer-Villiger reactions (2013), Appl. Environ. Microbiol., 79, 3282-3293 .
[McGhie 1996b] McGhie, E.; Littlechild, J. The purification and crystallisation of 2,5-diketocamphane 1,2 monooxygenase and 3,6-diketocamphane 1,6 monooxygenase from Pseudomonas putida NCIMB 10007 (1996), Biochem. Soc. Trans., 24, 29S .
[Beecher 1996b] Beecher, J.; Grogan, G.; Roberts, S.; Willetts, A. Enantioselective oxidations by the diketocamphane monooxygenase isozymes from Pseudomonas putida (1996), Biotechnol. Lett., 18, 571-576 .
[Beecher 1998b] Beecher, J.; Willetts, A. Biotransformation of organic sulfides. Predictive active site models for sulfoxidation catalysed by 2,5-diketocamphane 1,2-monooxygenase and 3,6-diketocamphane 1,6-monooxygenase, enantiocomplementary enzymes from Pseudomonas putida NCIMB 10007 (1998), Tetrahedron Asymmetry, 9, 1899-1916 .